GMP biosynthesis in Staphylococcus aureus (strain N315)

Class: Purine metabolism

Sub-pathway: GMP from XMP (L-Gln route)
Step 1 of 1: GMP synthase [glutamine-hydrolyzing], gene guaA (SA0376), UniProt P99105, EC 6.3.5.2
  XMP + L-glutamine + ATP + H2O = GMP + L-glutamate + AMP + diphosphate + 2 H(+) [RHEA:11680]
  Evidence for the pathway: by sequence model
